# Retromer complex (SNX1, SNX2, VPS35, VPS29, VPS26A)

Organism: Homo sapiens

## Subunits
Sorting nexin-1 (SNX1, UniProt Q13596). Involved in several stages of intracellular trafficking. Interacts with membranes containing phosphatidylinositol 3-phosphate (PtdIns(3P)) or phosphatidylinositol 3,5-bisphosphate (PtdIns(3,5)P2) (PubMed:12198132). Acts in part as component of the retromer membrane-deforming SNX-BAR subcomplex. The SNX-BAR retromer mediates retrograde transport of cargo proteins from endosomes to the trans-Golgi network (TGN) and is involved in endosome-to-plasma membrane transport for cargo protein recycling. The SNX-BAR subcomplex functions to deform the donor membrane into a tubular profile called endosome-to-TGN transport carrier (ETC) (Probable). Can sense membrane curvature and has in vitro vesicle-to-membrane remodeling activity (PubMed:19816406, PubMed:23085988). Involved in retrograde endosome-to-TGN transport of lysosomal enzyme receptors (IGF2R, M6PR and SORT1) and Shiginella dysenteria toxin stxB. Plays a role in targeting ligand-activated EGFR to the lysosomes for degradation after endocytosis from the cell surface and release from the Golgi (PubMed:12198132, PubMed:15498486, PubMed:17550970, PubMed:17101778, PubMed:18088323, PubMed:21040701). Involvement in retromer-independent endocytic trafficking of P2RY1 and lysosomal degradation of protease-activated receptor-1/F2R (PubMed:16407403, PubMed:20070609). Promotes KALRN- and RHOG-dependent but retromer-independent membrane remodeling such as lamellipodium formation; the function is dependent on GEF activity of KALRN (PubMed:20604901). Required for endocytosis of DRD5 upon agonist stimulation but not for basal receptor trafficking (PubMed:23152498).
Sorting nexin-2 (SNX2, UniProt O60749). Involved in several stages of intracellular trafficking. Interacts with membranes containing phosphatidylinositol 3-phosphate (PtdIns(3P)) or phosphatidylinositol 3,5-bisphosphate (PtdIns(3,5)P2) (PubMed:16179610). Acts in part as component of the retromer membrane-deforming SNX-BAR subcomplex (PubMed:17101778). The SNX-BAR retromer mediates retrograde transport of cargo proteins from endosomes to the trans-Golgi network (TGN) and is involved in endosome-to-plasma membrane transport for cargo protein recycling. The SNX-BAR subcomplex functions to deform the donor membrane into a tubular profile called endosome-to-TGN transport carrier (ETC) (Probable). Can sense membrane curvature and has in vitro vesicle-to-membrane remodeling activity (PubMed:23085988). Required for retrograde endosome-to-TGN transport of TGN38 (PubMed:20138391). Promotes KALRN- and RHOG-dependent but retromer-independent membrane remodeling such as lamellipodium formation; the function is dependent on GEF activity of KALRN (PubMed:20604901).
Vacuolar protein sorting-associated protein 26A (VPS26A, UniProt O75436). Acts as component of the retromer cargo-selective complex (CSC). The CSC is believed to be the core functional component of retromer or respective retromer complex variants acting to prevent missorting of selected transmembrane cargo proteins into the lysosomal degradation pathway. The recruitment of the CSC to the endosomal membrane involves RAB7A and SNX3. The SNX-BAR retromer mediates retrograde transport of cargo proteins from endosomes to the trans-Golgi network (TGN) and is involved in endosome-to-plasma membrane transport for cargo protein recycling. The SNX3-retromer mediates the retrograde endosome-to-TGN transport of WLS distinct from the SNX-BAR retromer pathway. The SNX27-retromer is believed to be involved in endosome-to-plasma membrane trafficking and recycling of a broad spectrum of cargo proteins (Probable). The CSC seems to act as recruitment hub for other proteins, such as the WASH complex and TBC1D5 (Probable). Required for retrograde transport of lysosomal enzyme receptor IGF2R (PubMed:15078902, PubMed:15078903). Required to regulate transcytosis of the polymeric immunoglobulin receptor (pIgR-pIgA) (PubMed:15247922). Required for the endosomal localization of FAM21A (indicative for the WASH complex) (PubMed:22070227). Required for the endosomal localization of TBC1D5 (PubMed:20923837). Mediates retromer cargo reognition of SORL1 and is involved in trafficking of SORL1 implicated in sorting and processing of APP (PubMed:22279231). Involved in retromer-independent lysosomal sorting of F2R (PubMed:16407403). Involved in recycling of ADRB2 (PubMed:21602791). Enhances the affinity of SNX27 for PDZ-binding motifs in cargo proteins (By similarity).
Vacuolar protein sorting-associated protein 29 (VPS29, UniProt Q9UBQ0). Essential component of the retromer complex, a complex required to retrieve lysosomal enzyme receptors (IGF2R and M6PR) from endosomes to the trans-Golgi network. Also required to regulate transcytosis of the polymeric immunoglobulin receptor (pIgR-pIgA). Has low protein phosphatase activity towards a serine-phosphorylated peptide derived from IGF2R (in vitro).
Vacuolar protein sorting-associated protein 35 (VPS35, UniProt Q96QK1). Acts as component of the retromer cargo-selective complex (CSC). The CSC is believed to be the core functional component of retromer or respective retromer complex variants acting to prevent missorting of selected transmembrane cargo proteins into the lysosomal degradation pathway. The recruitment of the CSC to the endosomal membrane involves RAB7A and SNX3. The CSC seems to associate with the cytoplasmic domain of cargo proteins predominantly via VPS35; however, these interactions seem to be of low affinity and retromer SNX proteins may also contribute to cargo selectivity thus questioning the classical function of the CSC. The SNX-BAR retromer mediates retrograde transport of cargo proteins from endosomes to the trans-Golgi network (TGN) and is involved in endosome-to-plasma membrane transport for cargo protein recycling. The SNX3-retromer mediates the retrograde endosome-to-TGN transport of WLS distinct from the SNX-BAR retromer pathway. The SNX27-retromer is believed to be involved in endosome-to-plasma membrane trafficking and recycling of a broad spectrum of cargo proteins. The CSC seems to act as recruitment hub for other proteins, such as the WASH complex and TBC1D5 (Probable). Required for retrograde transport of lysosomal enzyme receptor IGF2R and SLC11A2. Required to regulate transcytosis of the polymeric immunoglobulin receptor (pIgR-pIgA) (PubMed:15078903, PubMed:15247922, PubMed:20164305). Required for endosomal localization of FAM21C (PubMed:22070227). Mediates the association of the CSC with the WASH complex via FAM21 (PubMed:22070227, PubMed:24980502, PubMed:24819384). Required for the endosomal localization of TBC1D5 (PubMed:20923837).